Adsl (MGI:MGI:103202)
GO-CAM causal activity model. Organism: Mus musculus.

Annotated activities:
- Adsl has N6-(1,2-dicarboxyethyl)AMP AMP-lyase (fumarate-forming) activity [PMID 8995283]
- Adsl acts causally upstream of or within AMP biosynthetic process [PMID 8995283]
Other statements:
- Adsl (located in mitochondrion) [PMID 18614015]